TPRX1 (tetrapeptide repeat homeobox 1)
Homo sapiens, CollecTRI2

Regulator class: DNA-binding transcription factor
Content: signed links from curated resources and from text mining of abstracts (ExTRI2); counts in brackets are statements of an increase or a decrease

Targets with no sign in the literature, given a positive sign by the database's default rules (1):
- SOX2 (SRY-box transcription factor 2): ExTRI2; PMID 35216671
